Ortholog: zymogen granule membrane protein 16B
KEGG ortholog K25748
Symbol: ZG16B, PAUF

## Functional classification
  KEGG Orthology (KO) > Not Included in Pathway or Brite > Unclassified: signaling and cellular processes > Signaling proteins

## Genes in model organisms
  Homo sapiens (human): ZG16B
  Mus musculus (house mouse): Dcpp1, Sbp, Dcpp3, Dcpp2, Sbpl
  Rattus norvegicus (rat): Csap1, Zg16b

## References
  Park HD et al. Pancreatic adenocarcinoma upregulated factor promotes metastasis by regulating TLR/CXCR4 activation. Oncogene 30:201-11 (2011) PMID:20802527
  Kanagawa M et al. Crystal structures of human secretory proteins ZG16p and ZG16b reveal a Jacalin-related beta-prism fold. Biochem Biophys Res Commun 404:201-5 (2011) PMID:21110947
